Enzyme: EPHB2 (EPH receptor B2)
Organism: Homo sapiens
Source: iPTMnet

Substrates (phosphorylation sites) (5):
- EPHB2 (EPH receptor B2): S776 (HPRD); T775 (HPRD); Y602 (HPRD); S777 (HPRD); T776 (HPRD); Y603 (HPRD); Y596 (neXtProt); Y602 (neXtProt); PMID 17192257, 18578522, 18691976, 20058876, 10572014, 17016520, 9233798, 9632142, 11572780, 19661068
- NRCAM (neuronal cell adhesion molecule): Y1276 (neXtProt); Y1276 (SIGNOR); PMID 24023801
- RRAS (RAS related): Y66 (HPRD); Y66 (SIGNOR); PMID 10570155
- ARHGEF15 (Rho guanine nucleotide exchange factor 15): Y353 (neXtProt); Y353 (SIGNOR); PMID 21029865
- GRIN2B (glutamate ionotropic receptor NMDA type subunit 2B): Y1474 (neXtProt); PMID 19661068
